# Tim-Tipin complex

Organism: Homo sapiens
Source: CORUM
Cell line: HEK293T cells
Purification: anti tag coimmunoprecipitation
Reference: PMID 17296725

Subunits (2):
- TIPIN (TIMELESS interacting protein): TIMELESS-interacting protein
- TIMELESS (timeless circadian regulator): Protein timeless homolog

Synonyms: Rxra-Per2 complex
Functions: signal transduction in response to DNA damage
